alpha-D-Xylose (cpd01487) in ModelSEED biochemistry

formula C5H10O5, charge 0, mass 150.0; SMILES O[C@@H]1[C@@H](O)[C@@H](O)OC[C@H]1O; InChIKey SRBFZHDQGSBBOR-LECHCGJUSA-N

Synonyms: D-xylose; WURCS=2.0/1,1,0/[a212h-1a_1-5]/1/; Xylose; alpha-D-xylopyranose; wood sugar; xylose

KEGG C01394, C02205; MetaCyc CPD-25028, XYLOSE; ChEBI 28518

Formed in:
- NADP + Xylitol <=> NADPH + H+ + alpha-D-Xylose (rxn15189, EC 1.1.1.21, 1.1.1.307)
- H2O => alpha-D-Xylose (rxn15193, EC 3.2.1.37)
- NAD + Xylitol <=> NADH + H+ + alpha-D-Xylose (rxn16320, EC 1.1.1.307)
- H2O [inside] + ATP [inside] + alpha-D-Xylose [outside] => ADP [inside] + Phosphate [inside] + H+ [inside] + alpha-D-Xylose [inside] (rxn18479, EC 3.6.3.17)
- H2O + Xyl-alpha(1,6)-Glc <=> beta-D-Glucose + alpha-D-Xylose (rxn22870, EC 3.2.1.177)
- H2O + Xylans <=> alpha-D-Xylose (rxn26087, EC 3.2.1.177)
- alpha-D-Xylose [outside] <=> alpha-D-Xylose [inside] (rxn28596)
- H+ [outside] + alpha-D-Xylose [outside] <=> H+ [inside] + alpha-D-Xylose [inside] (rxn29094)
- O2 + Xylitol => H2O2 + alpha-D-Xylose (rxn39792)
- H2O + Xyl-alpha(1,6)-Glc <=> D-Glucose + alpha-D-Xylose (rxn42347, EC 3.2.1.177)
- Xyloglucan <=> D-Glucose + beta D-Galactose + L-Fucose + alpha-D-Xylose (rxn43704)
- H2O + 1-4-beta-Xylan <=> alpha-D-Xylose (rxn60192)
- H2O + Tomatine <=> alpha-D-Xylose + beta1-tomatine (rxn60218)
Consumed in:
- NAD + alpha-D-Xylose <=> NADH + H+ + D-Xylonolactone (rxn15185, EC 1.1.1.121, 1.1.1.175)
- NADP + alpha-D-Xylose <=> NADPH + H+ + D-Xylonolactone (rxn15187, EC 1.1.1.179)
- alpha-D-Xylose <=> D-Lyxulose (rxn15191, EC 5.3.1.5)
- alpha-D-Xylose <=> H2O + 1,4-beta-D-Xylan (rxn15600, EC 3.2.1.37)
- alpha-D-Xylose + EG20253-MONOMER <=> MONOMER0-165 (rxn28621)
- alpha-D-Xylose <=> alpha-D-xylulofuranose (rxn49508)
- alpha-D-Xylose <=> beta-D-Xylose (rxn55443)